Protoemetine + Tryptamine <=> Deoxytubulosine
KEGG reaction R05895

Equation
Protoemetine + Tryptamine <=> Deoxytubulosine

Compounds
Tryptamine (C00398, C10H12N2)
Protoemetine (C11816, C19H27NO3)
Deoxytubulosine (C11817, C29H37N3O2)

Substrate-product pairs
Protoemetine / Deoxytubulosine (RC01072)
Tryptamine / Deoxytubulosine (RC01568)

Pathways
Isoquinoline alkaloid biosynthesis (map00950)

Comment
unclear reaction
